Caption: A. In normal growth conditions, glucose fuels the hexosamine pathway thereby contributing to the glycosylation of various nutrient transporters including glutamine transporters ASCT2 and others listed in Table . The mTOR pathway supporting cell growth is activated through the glucose metabolism and the influx of leucine facilitated by glutamine efflux via the LAT1 antiport. B. When glycosylation is inhibited in response to glucose deprivation or treatment with TUN or 2-DG, functional alteration of transporters is observed and leukemia cells compensate through the upregulation of various transporters including LAT1 that is a non-glycosylated transporter. Leukemia cells are then highly dependent on LAT1 to support the mTOR pathway. C. When the leucine uptake inhibitor BCH is combined to glycosylation inhibitors, mTOR is completely blocked and leukemia cell growth is dramatically inhibited.
Paper: Inhibition of glucose metabolism prevents glycosylation of the glutamine transporter ASCT2 and promotes compensatory LAT1 upregulation in leukemia cells. Florence Polet, et al. Oncotarget. 2016 Jul 19;7(29):46371-46383. PMC5216804, Figure 7
Pathway figure: Inhibition of glucose metabolism prevents glycosylation of the glutamine transporter ASCT2 and promotes compensatory LAT1 upregulation in leukemia cells
